OptFlux repository model iLC915: genome-scale metabolic model of Komagataella phaffii GS115

The model has 1423 reactions, 1301 metabolites and 915 genes. Metabolites by compartment: cytoplasm 760, mitochondria 285, peroxisome 84, endoplasmic reticulum 64, extracellular 58, vacuole 34, Golgi apparatus 16.

Subsystems (reactions, genes):
- Mitochondrial transport: 107, 25
- Fatty acid biosynthesis: 79, 13
- Purine metabolism: 71, 84
- Exchange reaction: 57, 1
- Fatty acid metabolism: 53, 10
- Transport, plasma membrane: 52, 30
- Aminoacyl-tRNA biosynthesis: 50, 41
- Pyrimidine metabolism: 44, 63
- Glycerophospholipid metabolism: 43, 23
- Sphingolipid metabolism: 43, 14
- N-Glycan metabolism: 39, 41
- Pyruvate metabolism: 32, 39
- Steroid biosynthesis: 32, 19
- Cysteine and methionine metabolism: 31, 29
- Metabolic pathways: 28, 38
- Peroxisomal transport: 28, 4
- Vacuolar transport: 26, 12
- Valine, leucine and isoleucine degradation: 25, 5
- Nicotinate and nicotinamide metabolism: 25, 10
- Arginine and proline metabolism: 24, 17
- Alanine, aspartate and glutamate metabolism: 23, 23
- Inositol phosphate metabolism: 20, 16
- Tryptophan metabolism: 19, 11
- Valine, leucine and isoleucine biosynthesis: 19, 8
- Citrate cycle (TCA cycle): 18, 15
- Phenylalanine, tyrosine and tryptophan biosynthesis: 18, 16
- Folate biosynthesis: 17, 6
- Starch and sucrose metabolism: 17, 20
- Glycine, serine and threonine metabolism: 17, 18
- Biosynthesis of very long fatty acids: 17, 6
- Histidine metabolism: 16, 8
- Porphyrin and chlorophyll metabolism: 16, 17
- Pentose phosphate pathway: 16, 19
- Glutathione metabolism: 16, 21
- ER transport: 16, 0
- Oxidative phosphorylation: 14, 114
- Lysine degradation: 13, 10
- Glycolysis / Gluconeogenesis: 13, 20
- Biosynthesis of unsaturated fatty acids: 13, 8
- One carbon pool by folate: 13, 8
- Glycerolipid metabolism: 12, 13
- Terpenoid backbone biosynthesis: 11, 11
- Pantothenate and CoA biosynthesis: 11, 10
- Glycosylphosphatidylinositol(GPI)-anchor biosynthesis: 11, 22
- Lysine biosynthesis: 10, 6
- Riboflavin metabolism: 10, 9
- Fructose and mannose metabolism: 10, 14
- Biomass Composition: 10, 3
- beta-Alanine metabolism: 9, 6
- Methanol metabolism: 9, 15
- Ubiquinone and other terpenoid-quinone biosynthesis: 9, 8
- Amino sugar and nucleotide sugar metabolism: 9, 12
- Polyphosphate metabolism: 8, 8
- Sulfur metabolism: 7, 5
- Thiamine metabolism: 6, 7
- Glyoxylate and dicarboxylate metabolism: 6, 4
- Lipoic acid metabolism: 6, 3
- Tyrosine metabolism: 5, 2
- Golgi transport: 5, 0
- Propanoate metabolism: 4, 2
- Biotin metabolism: 4, 3
- Peroxisomal trasnport: 4, 0
- Biosynthesis of FAB: 4, 0
- Phenylalanine metabolism: 3, 2
- Transport plasma membrane: 3, 0
- Ether lipid metabolism: 2, 2
- Flavonoid biosynthesis: 2, 7
- Vacuolar trasnport: 2, 0
- Carnitine O-acetyltransferase: 2, 3
- Peroxisomal Transport: 2, 0
- Transport of FAB: 2, 0
- Butanoate metabolism: 1, 0
- Fatty ac: 1, 1
- Golgi trasnport: 1, 0
- GrowthRate: 1, 0
- Maintenance: 1, 0

Biomass reaction Biomass (g/gDW): 0.37 Protein + 0.369 Carbohydrates + 0.0756 Lipids + 35.7 H2O_H2O + 0.0013 DNA + 0.0583 RNA + 35.7 ATP_C10H16N5O13P3 => 35.7 ADP_C10H15N5O10P2 + Biomass + 35.7 Orthophosphate_H3PO4

Biomass reaction Biomass formation: 1.701 1,3-beta-D-Glucan + 0.002 Cardiolipin_C13H18O17P2R4 + 0.002 Zymosterol_C27H44O + 0.064 Phosphatidylethanolamine_C7H12NO8PR2 + 0.046031 L-Tryptophan_C11H12N2O2 + 0.22237 L-Lysine_C6H14N2O2 + 0.05984 L-Histidine_C6H9N3O2 + 0.15382 L-Aspartate_C4H7NO4 + 0.33208 L-Alanine_C3H7NO2 + 0.2689 L-Glutamate_C5H9NO4 + 0.20522 (9Z,12Z,15Z)-Octadecatrienoic acid_C18H30O2 + 0.19585 L-Arginine_C6H14N4O2 + 0.00118 dAMP_C10H14N5O6P + 0.19541 L-Threonine_C4H9NO3 + 40.7 H2O_H2O + 0.051 GMP_C10H14N5O8P + 0.001 Phosphatidylserine_C8H12NO10PR2 + 0.00082 dGMP_C10H14N5O7P + 0.051 AMP_C10H14N5O7P + 0.24035 Glycine_C2H5NO2 + 40.7 ATP_C10H16N5O13P3 + 0.024879 L-Methionine_C5H11NO2S + 0.001 1,2-Diacyl-sn-glycerol 3-phosphate_C5H7O8PR2 + 0.0057539 L-Cysteine_C3H7NO2S + 0.00118 dTMP_C10H15N2O8P + 0.15382 L-Asparagine_C4H8N2O3 + 0.20297 L-Valine_C5H11NO2 + 0.2689 L-Glutamine_C5H10N2O3 + 0.24287 L-Leucine_C6H13NO2 + 0.00082 dCMP_C9H14N3O7P + 0.33054 (9Z)-Octadecenoic acid_C18H34O2 + 0.20522 (9Z,12Z)-Octadecadienoic acid_C18H32O2 + 0.05956 (9Z)-Hexadecenoic acid_C16H30O2 + 0.040222 L-Ornithine_C5H12N2O2 + 0.05 CMP_C9H14N3O8P + 0.22018 L-Serine_C3H7NO3 + 0.10532 L-Phenylalanine_C9H11NO2 + 0.1689 Glycogen_C24H42O21 + 0.0007 Fecosterol_C28H46O + 0.0002 Lanosterol_C30H50O + 0.116 Phosphatidylcholine_C10H18NO8PR2 + 0.074636 L-Tyrosine_C9H11NO3 + 0.14544 L-Isoleucine_C6H13NO2 + 0.0096 alpha,alpha-Trehalose_C12H22O11 + 0.0388 Ergosterol_C28H44O + 0.003 1-Phosphatidyl-D-myo-inositol_C11H17O13PR2 + 0.0007 Episterol_C28H46O + 0.13623 L-Proline_C5H9NO2 + 0.03292 Octadecanoic acid_C18H36O2 + 0.067 UMP_C9H13N2O9P + 0.16654 Hexadecanoic acid_C16H32O2 => 40.7 ADP_C10H15N5O10P2 + Biomass + 40.7 Orthophosphate_H3PO4